Reaction: (2R)-2-phosphoglycerate (MNXM275) [side 1] + phosphate (MNXM9) [side 2] = (2R)-2-phosphoglycerate (MNXM275) [side 2] + phosphate (MNXM9) [side 1]
Mass and charge balanced. Transport between compartments.
Compounds:
- (2R)-2-phosphoglycerate (MNXM275; chebi:58289), C3H4O7P, charge -3, SMILES O=C([O-])[C@@H](CO)OP(=O)([O-])[O-]
- phosphate (MNXM9; chebi:43474), HO4P, charge -2, SMILES [H]OP(=O)([O-])[O-]

The same reaction in each source database:
- BiGG: D-Glycerate 2-phosphate [cytosol] + Phosphate [periplasm] = Phosphate [cytosol] + D-Glycerate 2-phosphate [periplasm]
- BiGG: Phosphate [cytosol] + D-Glycerate 2-phosphate [mitochondrion] = D-Glycerate 2-phosphate [cytosol] + Phosphate [mitochondrion]
- BiGG: Phosphate [cytosol] + D-Glycerate 2-phosphate [chloroplast] = D-Glycerate 2-phosphate [cytosol] + Phosphate [chloroplast]
- ModelSEED: Phosphate [inside] + 2-Phospho-D-glycerate [outside] = Phosphate [outside] + 2-Phospho-D-glycerate [inside]

Names: D Glycerate 2 phosphate phosphate antiporter periplasm; Phosphoglycerate: Pi antiporter, mitochondria; Phosphoglycerate: Pi antiporter, chloroplast; 2-phosphoglycerate transport via phosphate antiport; 2PGt6ii

Source identifiers: BiGG 2PGt6pp, BiGG PGTPt_m, BiGG PGTPti_h, ModelSEED rxn30450
MetaNetX MNXR94825
